Iron uptake and metabolism in Escherichia coli W
Subsystem of iEC1364_W, a genome-scale metabolic model of Escherichia coli W. It holds 1 reaction and 3 genes.
The model file names no subsystems; reactions are grouped by the subsystem or pathway that their identifiers have in BiGG, VMH, KEGG or MetaCyc, so a group may be only a fragment of its pathway.

- 2 Flavodoxin semi oxidized + NADPH → 2 Flavodoxin reduced + H+ + NADP+ in the cytosol. Flavodoxin reductase (NADPH), encoded by (fldA [ECW_m0737] and fpr [ECW_m4276]) or (fldB [ECW_m3148] and fpr [ECW_m4276]).

Genes: fldA, fpr, fldB